Pathway figure: JAK-STAT signaling pathway and PI3K-AKT signaling pathway that affect AD
Paper: Epigenetic Methylation Changes in Pregnant Women: Bisphenol Exposure and Atopic Dermatitis. Seung Hwan Kim, et al. Int J Mol Sci. 2024 Feb;25(3). PMC10855599, F2
Candidate Homo sapiens genes, from OCR of the figure and alias matching: IRS1, IL13RA1, JAK1, TYK2, STAT6, STAT3

Caption: The JAK-STAT signaling pathway and PI3K-AKT signaling pathway that affect AD. Red text indicates the genes that are commonly included in the JAK-STAT and PI3K-AKT signaling pathways in all BPA, BPF, and BPS exposure groups from the DMR analysis. Hypomethylated genes can be hyperregulated, which can cause the proliferation, regeneration, apoptosis of keratinocytes in the PI3K-AKT signaling pathway, and skin barrier dysfunction in the JAK-STAT signaling pathway. Figure created using BioRender (https://biorender.com/, accessed on 12 October 2023)
